3-aminoavenalumate diazotase
Rhea reaction RHEA:79007

Enzyme classification: EC 6.7.1.2, 3-aminoavenalumate diazotase
Equation: 3-amino-4-hydroxybenzoate + nitrite + ATP + H(+) = 3-diazo-4-hydroxybenzoate + AMP + diphosphate + H2O
Left side:
- 3-amino-4-hydroxybenzoate: CHEBI:60005; formula C7H6NO3, charge -1; SMILES Nc1cc(C(=O)[O-])ccc1O
- nitrite: CHEBI:16301; formula NO2, charge -1; SMILES O=N[O-]
- ATP [ATP(4−)]: CHEBI:30616; formula C10H12N5O13P3, charge -4; SMILES Nc1ncnc2c1ncn2[C@@H]1O[C@H](COP(=O)([O-])OP(=O)([O-])OP(=O)([O-])[O-])[C@@H](O)[C@H]1O
- H(+) [hydron]: CHEBI:15378; formula H, charge 1; SMILES [H+]
Right side:
- 3-diazo-4-hydroxybenzoate: CHEBI:229674; formula C7H4N2O3, charge 0; SMILES N=[N+]=C1C=C(C(=O)[O-])C=CC1=O
- AMP [adenosine 5'-monophosphate(2−)]: CHEBI:456215; formula C10H12N5O7P, charge -2; SMILES Nc1ncnc2c1ncn2[C@@H]1O[C@H](COP(=O)([O-])[O-])[C@@H](O)[C@H]1O
- diphosphate [diphosphate(3−)]: CHEBI:33019; formula HO7P2, charge -3; SMILES O=P([O-])([O-])OP(=O)([O-])O
- H2O [water]: CHEBI:15377; formula H2O, charge 0; SMILES O
Reaction SMILES (left to right): NC1=C(O)C=CC(C(=O)[O-])=C1.O=N[O-].NC1=NC=NC2=C1N=CN2[C@@H]1O[C@H](COP(=O)([O-])OP(=O)([O-])OP(=O)([O-])[O-])[C@@H](O)[C@H]1O.[H+]>>N=[N+]=C1C=C(C(=O)[O-])C=CC1=O.NC1=NC=NC2=C1N=CN2[C@@H]1O[C@H](COP(=O)([O-])[O-])[C@@H](O)[C@H]1O.O=P([O-])([O-])OP(=O)([O-])O.[H]O[H]
Status: approved, chemically balanced.

Enzymes curated in Swiss-Prot (1 proteins, 1 organisms):
- Streptomyces sp: avaA6, 3-aminoavenalumate diazotase (P0DXD8; experimental; PMID:36115045)

Literature: PMID:36115045
